Pathway: L-leucine biosynthesis
Organism: Buchnera aphidicola subsp. Pterocomma populeum

Class: Amino-acid biosynthesis

Sub-pathway: L-leucine from 3-methyl-2-oxobutanoate
Step 2 of 4: 3-isopropylmalate dehydratase small subunit, gene leuD, UniProt Q9ZEZ5, EC 4.2.1.33
  (2R,3S)-3-isopropylmalate = (2S)-2-isopropylmalate [RHEA:32287]
